MNXR198019: dTDP-Rha:alpha-D-Gal-diphosphoundecaprenol alpha-1,3-rhamnosyltransferase

Reaction: dTDP-beta-L-rhamnose + alpha-D-Gal-PP-Und = dTDP + H(+) + alpha-L-rhamnosyl-(1->3)-alpha-D-galactosyl-1-diphospho-di-trans,octa-cis-undecaprenol
Mass and charge balanced.
Compounds:
- dTDP-beta-L-rhamnose (MNXM1106112; chebi:57510), C16H24N2O15P2, charge -2, SMILES CC1=CN([C@H]2C[C@H](O)[C@@H](COP(=O)([O-])OP(=O)([O-])O[C@H]3O[C@@H](C)[C@H](O)[C@@H](O)[C@H]3O)O2)C(=O)NC1=O
- alpha-D-Gal-PP-Und (MNXM1371468; metacycM:CPD-191), C61H100O12P2, charge -2, SMILES C/C=C(/C)CC/C=C(/C)CC/C=C(/C)CC/C=C(/C)CC/C=C(/C)CC/C=C(/C)CC/C=C(/C)CC/C=C(/C)CC/C=C(\C)CC/C=C(\C)CC/C=C(\C)COP(=O)([O-])OP(=O)([O-])O[C@H]1O[C@H](CO)[C@H](O)[C@H](O)[C@H]1O
- dTDP (MNXM152; chebi:58369), C10H13N2O11P2, charge -3, SMILES CC1=CN([C@H]2C[C@H](O)[C@@H](COP(=O)([O-])OP(=O)([O-])[O-])O2)C(=O)NC1=O
- H(+) (MNXM1; mnx:PROTON), H, charge 1, SMILES [H+]
- alpha-L-rhamnosyl-(1->3)-alpha-D-galactosyl-1-diphospho-di-trans,octa-cis-undecaprenol (MNXM7059; chebi:167467), C67H110O16P2, charge -2, SMILES CC(C)=CCC/C(C)=C/CC/C(C)=C/CC/C(C)=C\CC/C(C)=C\CC/C(C)=C\CC/C(C)=C\CC/C(C)=C\CC/C(C)=C\CC/C(C)=C\CC/C(C)=C\COP(=O)([O-])OP(=O)([O-])O[C@H]1O[C@H](CO)[C@H](O)[C@H](O[C@@H]2O[C@@H](C)[C@H](O)[C@@H](O)[C@H]2O)[C@H]1O
EC numbers: 2.4.1.377 (dTDP-Rha:alpha-D-Gal-diphosphoundecaprenol alpha-1,3-rhamnosyltransferase)

The same reaction in each source database:
- MetaCyc RXN-21844: dTDP-beta-L-rhamnose + alpha-D-Gal-PP-Und => alpha-L-Rha-(1->3)-alpha-D-Gal-PP-Und + dTDP + H+
